Gluconeogenesis in Clostridium botulinum (strain Hall / ATCC 3502 / NCTC 13319 / Type A)

Class: Carbohydrate biosynthesis

Member: Fructose-1,6-bisphosphatase class 3, gene fbp (CBO0516), UniProt A5HZ60, EC 3.1.3.11
  beta-D-fructose 1,6-bisphosphate + H2O = beta-D-fructose 6-phosphate + phosphate [RHEA:11064]
  Cofactors: Mn(2+)
  Evidence for the pathway: by sequence model
Member: Glucose-6-phosphate isomerase, gene pgi (CBO3278), UniProt A5I705, EC 5.3.1.9
  alpha-D-glucose 6-phosphate = beta-D-fructose 6-phosphate [RHEA:11816]
  Location: Cytoplasm
  Evidence for the pathway: by sequence model
